Alphameprodine (INN)
KEGG drug D12666
Also called: alpha-Meprodine

[Properties]
- Formula: C17H25NO2
- Exact mass: 275.1885
- Mol weight: 275.39

[Efficacy]
- Analgesic (narcotic), Opioid receptor agonist

[Targets]
- OPRM1

[Pathways of the targets]
- Neuroactive ligand-receptor interaction (hsa04080)
- Morphine addiction (hsa05032)

[Class]
- Neuropsychiatric agent
- DG01564  Opioid receptor agonist
- DG01563  mu-Opioid receptor agonist
- Analgesic
- DG01984  Opioid analgesics

[Classification]
- Drug groups > Neuropsychiatric agent > DG01564  Opioid receptor agonist > DG01563  mu-Opioid receptor agonist
- Drug groups > Analgesic > DG01984  Opioid analgesics
- Target-based classification of drugs > G Protein-coupled receptors > Rhodopsin family > Opioid > OPRM1
- Narcotics and psychotropics in Japan [br08308.html] > Narcotics by Control Act Article 2 Table 1 (76 substances)

[Cross-references]
- CAS: 468-51-9
- PubChem: 497621079
